Deleted entry
EC 3.4.24.5
Class: Hydrolases > Acting on peptide bonds (peptidases) > Metalloendopeptidases

## Comment
- Deleted entry: lens neutral proteinase. Now included with EC 3.4.22.53 (calpain-2) and EC 3.4.25.1 (proteasome endopeptidase complex)

## History
- EC 3.4.24.5 created 1978, deleted 1989
